Text mining of the figure suggests these Homo sapiens genes: EGFR, CXCR4, TH, CA1, AN

Caption: Estrogen pathway in lung carcinogenesis and its implications for targeted therapy. (A) Estrogen signaling in lung cancer. Lung adenocarcinoma microenvironment exhibits high levels of estrogen (E2) that come from circulation or are produced in situ by aromatase (ARO) which is overexpressed in LC. Estrogen receptor beta (ERβ) is also overexpressed in LC and dimers when is activated by estrogen. Through a non-genomic pathway it activates EGFR, MAPK and AKT signaling pathways, resulting in proliferation, cell survival, tumor growth and angiogenesis. In the non-genomic pathway, the E2/ER complex translocates to the nucleus and binds to DNA estrogen response elements (ERE) and through co-activators (Co-Ac) induces expression of several genes. Several of these have been seen in lung cancer to promote proliferation, cell cycle progression (Cycline-D, Id proteins, c-myc) and angiogenesis (VEGF). It remains under investigation whether CXCL12 is an estrogen-regulated gene, but CXCR4 is up-regulated by estrogen and CXCR4/CXCL12 signaling promotes proliferation, cell survival, angiogenesis, migration and metastases in lung cancer; (B) antiestrogenic drugs in LC treatment. Use of aromatase inhibitors, selective estrogen-receptor response modulators (SERMs) and ER-down regulators have shown promising results in lung cancer treatment in preclinical and clinical trials inhibiting ER, MAPK, AKT, EGFR, CXCR4 pathways signaling. Combined tyrosine kinase inhibitors (TKIs) and antiestrogenic therapy has shown potentiated effects in lung cancer treatment.
Paper: Influence of estrogen in non-small cell lung cancer and its clinical implications. Vianey Rodriguez-Lara, et al. J Thorac Dis. 2018 Jan;10(1):482-497. PMC5863151, Figure S1
Pathway figure: Estrogen pathway in lung carcinogenesis and its implications for targeted therapy
